Pik3cb (MGI:MGI:1922019)
GO-CAM causal activity model. Organism: Mus musculus.

Annotated activities:
- Pik3cb has 1-phosphatidylinositol-3-kinase activity [mutant phenotype: PMID 15834429]
- Pik3cb has insulin receptor substrate binding; input Irs2 [physical interaction: PMID 16625210]
- Pik3cb has insulin receptor substrate binding; input Irs1 [physical interaction: PMID 16625210]
- Pik3cb acts causally upstream of or within regulation of cell-matrix adhesion [sequence orthology: PMID 25139353]
- Pik3cb acts causally upstream of or within angiogenesis involved in wound healing [mutant phenotype: PMID 25139353]
- Pik3cb acts causally upstream of or within intracellular calcium ion homeostasis (occurs in platelet) [mutant phenotype: PMID 15834429]
- Pik3cb acts causally upstream of or within platelet activation [mutant phenotype: PMID 15834429]
- Pik3cb acts causally upstream of or within positive regulation of gene expression [sequence orthology: PMID 25139353]
- Pik3cb acts causally upstream of or within embryonic cleavage [mutant phenotype: PMID 11919689]
- Pik3cb acts causally upstream of or within endothelial cell proliferation [mutant phenotype: PMID 25139353]
- Pik3cb acts causally upstream of or within homophilic cell-cell adhesion [mutant phenotype: PMID 15834429]